# SCF(COI1) ubiquitin ligase complex, variant CUL2-RBX1A-ASK10
Organism: Arabidopsis thaliana
Complex Portal accession: CPX-1480
Also called: Cullin-RING ubiquitin Ligase 1 complex; Cullin-Really Interesting New Gene E3 Ligase 1; Cullin-RING E3 ubiquitin ligase 1; SCF-COI1 ubiquitin-ligase complex; CRL1 complex; Cullin-RING Ligase 1 complex
Assembly: Heterotetramer

SCF(COI1) is a member of the SCF (Skp1-Cullin-F-box) E3 ubiquitin ligase family, which catalyse the last step of ubiquitination cascade, promoting transfer of ubiquitin from an E2 enzyme to form a covalent bond with a substrate lysine. It perceives jasmonate signal and degrades Jasmonate ZIM Domain (JAZ) proteins, which repress the transcription factor MYC2 (Q39204) that binds to cis-acting elements of jasmonate response genes.

Properties: CUL2 is rigid and elongated and functions as a scaffold in the complex. ASK10 binds to the N-terminal Cullin repeat region 1 of CUL2 (CR1) and acts as an adapter recruiting the F-box protein COI1 which binds jasmonate and the substrate JAZ proteins. RBX1A binds to the C-terminal cullin-homology domain of CUL2 (CH) and recruits the E2 enzyme. N-terminal tri-helical F-box motif of COI1 binds to ASK10 via its C-terminal horseshoe-shaped solenoid domain formed by 18 tandem leucine-rich repeats (LRR). The top surface of the COI1 LRR domain has three long intra-repeat loops (loop-2, loop-12 and loop-14) that are involved in hormone and polypeptide substrate binding. The short Glu200-Val220 sequence of JAZ family protein TIFY10A (Q9LMA8) functions as the JAZ1 degron. Inositol pentakisphosphate functions as a cofactor of COI1 and potentiates jasmonate perception by the complex.

Gene Ontology: jasmonic acid mediated signaling pathway (GO:0009867); response to jasmonic acid (GO:0009753); SCF ubiquitin ligase complex (GO:0019005)

Components:
- jasmonates (CHEBI:24937), 1 copy
- zinc(2+) (CHEBI:29105), 3 copies
- COI1 (Coronatine-insensitive protein 1, UniProt O04197), 1 copy
- RBX1A (RING-box protein 1a, UniProt Q940X7), 1 copy
- ASK10 (SKP1-like protein 10, UniProt Q9LSX8), 1 copy
- CUL2 (Cullin-2, UniProt Q9SRZ0), 1 copy

EC: 2.3.2.27
Evidence: biological system reconstruction evidence based on inference from background scientific knowledge used in manual assertion (ECO:0005547)
References: PMID 21554755, PMID 20927106